hydroxylated fatty acid biosynthesis (plants)

Organisms with evidence: Arabidopsis thaliana col, Lunaria annua, Physaria, Physaria fendleri, Physaria lindheimeri, Ricinus communis
Source: MetaCyc

Reaction steps:
1. oleoyl-CoA + a glycerolipid <=> a [glycerolipid]-oleate + coenzyme A (EC 2.3.1.23; RXN-9670)
   enzyme: lysophospholipid oleoyltransferase [Arabidopsis thaliana], encoded by LPLAT1 (At1g12640)
2. a [glycerolipid]-oleate + oxygen + 2 ferrocytochrome b5 + 2 H+ => a [glycerolipid]-ricinoleate + H2O + 2 ferricytochrome b5 (EC 1.14.18.4; RXN-16148)
   enzyme: oleoyl-[lipid] 12-hydroxylase [Physaria lindheimeri], encoded by AH12 (A5HB93)
   enzyme: oleoyl-lipid 12-hydroxylase [Physaria fendleri], encoded by AH12 (O81094)
   enzyme: oleate 12-hydroxylase [Ricinus communis], encoded by FAH12 (RCOM_0146820)
   enzyme: oleoyl-[lipid] 12-hydroxylase [Ricinus communis], encoded by FAH12 (RCOM_0146820)
3. a [glycerolipid]-ricinoleate + coenzyme A <=> ricinoleoyl-CoA + a glycerolipid (EC 2.3.1.23; RXN-16151)
   no enzyme is linked to this step in the database
4. malonyl-CoA + ricinoleoyl-CoA + H+ => 3-oxo-lesqueroloyl-CoA + coenzyme A + CO2 (EC 2.3.1.199; RXN-14492)
   enzyme: 3-oxo-lesqueroloyl-CoA synthase, gene not recorded
5. 3-oxo-lesqueroloyl-CoA + NADPH + H+ => 3R-hydroxy-lesqueroloyl-CoA + NADP+ (EC 1.1.1.330; RXN-14493)
   enzyme: 3-oxo-lesqueroloyl-CoA reductase, gene not recorded
6. 3R-hydroxy-lesqueroloyl-CoA => trans-lesqueroloyl-CoA + H2O (EC 4.2.1.134; RXN-14494)
   enzyme: 3-hydroxy-lesqueroloyl-CoA dehydratase, gene not recorded
7. trans-lesqueroloyl-CoA + NADPH + H+ => lesqueroloyl-CoA + NADP+ (EC 1.3.1.93; RXN-14495)
   enzyme: trans-lesqueroloyl-CoA reductase, gene not recorded
8. lesqueroloyl-CoA + a glycerolipid => a [glycerolipid]-lesquerolate + coenzyme A (EC 2.3.1.23; RXN-16152)
   enzyme: lysophospholipid lesqueroloyltransferase [Arabidopsis thaliana], encoded by LPLAT1 (At1g12640)
9. malonyl-CoA + oleoyl-CoA + H+ => (11Z)-3-oxoicosa-11-enoyl-CoA + CO2 + coenzyme A (EC 2.3.1.199; RXN-13322)
   enzyme: (11Z)-3-oxoicosa-11-enoyl-CoA synthase [Homo sapiens], encoded by ELOVL7 (A1L3X0); located in endoplasmic reticulum membrane, endoplasmic reticulum
   enzyme: 3-oxo-(11Z)-icos-11-enoyl-CoA synthase [Arabidopsis thaliana], encoded by FAE1 (At4g34520)
   enzyme: (11Z)-3-oxoicosenoyl-CoA synthase [Homo sapiens], encoded by ELOVL3 (Q9HB03); located in endoplasmic reticulum membrane, endoplasmic reticulum
   enzyme: 3-oxo-(11Z)-eicos-11-enoyl-CoA synthase, gene not recorded (protein acyl-CoA elongase)
   enzyme: 3-oxo-(11Z)-eicos-11-enoyl-CoA synthase [Physaria fendleri], encoded by KCS3 (Q93XD5)
10. (11Z)-3-oxoicosa-11-enoyl-CoA + NADPH + H+ => 3R-hydroxy-(11Z)-eicos-11-enoyl-CoA + NADP+ (EC 1.1.1.330; RXN-14484)
   enzyme: 3-oxo-(11Z)-eicos-11-enoyl-CoA reductase, gene not recorded (protein acyl-CoA elongase)
11. 3R-hydroxy-(11Z)-eicos-11-enoyl-CoA => (2E,11Z)-icosa-2,11-dienoyl-CoA + H2O (EC 4.2.1.134; RXN-14485)
   enzyme: 3-hydroxy-(11Z)-eicos-11-enoyl-CoA dehydratase, gene not recorded (protein acyl-CoA elongase)
12. (2E,11Z)-icosa-2,11-dienoyl-CoA + NADPH + H+ => (11Z)-icosenoyl-CoA + NADP+ (EC 1.3.1.93; RXN-14486)
   enzyme: trans-(11Z)-eicos-11-enoyl-CoA reductase, gene not recorded (protein acyl-CoA elongase)
13. (11Z)-icosenoyl-CoA + a glycerolipid <=> a [glycerolipid]-(11Z)-eicosenoate + coenzyme A (EC 2.3.1.23; RXN-16158)
   enzyme: lysophospholipid (11Z)-icosenoyltransferase [Arabidopsis thaliana], encoded by LPLAT1 (At1g12640)
14. a [glycerolipid]-(11Z)-eicosenoate + 2 ferrocytochrome b5 + oxygen + 2 H+ => a [glycerolipid]-lesquerolate + 2 ferricytochrome b5 + H2O (EC 1.14.18.4; RXN-14488)
   enzyme: oleate 12-hydroxylase [Ricinus communis], encoded by FAH12 (RCOM_0146820)
   enzyme: oleoyl-CoA 12-hydroxylase [Ricinus communis], encoded by FAH12 (RCOM_0146820)
15. a [glycerolipid]-lesquerolate + oxygen + 2 ferrocytochrome b5 + 2 H+ => a [glycerolipid]-auricolate + 2 H2O + 2 ferricytochrome b5 (EC 1.14.19.25; RXN-14491)
   no enzyme is linked to this step in the database
   follows step 8
16. a [glycerolipid]-ricinoleate + oxygen + 2 ferrocytochrome b5 + 2 H+ => a [glycerolipid]-densipolate + 2 H2O + 2 ferricytochrome b5 (EC 1.14.19.25; RXN-16149)
   enzyme: ricinoleoyl-lipid 15-desaturase [Arabidopsis thaliana], encoded by FAD3 (At2g29980); located in endoplasmic reticulum membrane
   enzyme: ricinoleate 15-desaturase, gene not recorded (protein acyl-lipid ω-3 desaturase)
   follows step 2
17. a [glycerolipid]-densipolate + coenzyme A <=> densipoloyl-CoA + a glycerolipid (EC 2.3.1.23; RXN-16150)
   enzyme: lysophospholipid densipoloyltransferase [Arabidopsis thaliana], encoded by LPLAT1 (At1g12640)
18. malonyl-CoA + densipoloyl-CoA + H+ => 3-oxoauricoloyl-CoA + coenzyme A + CO2 (EC 2.3.1.199; RXN-16153)
   no enzyme is linked to this step in the database
19. 3-oxoauricoloyl-CoA + NADPH + H+ => (3R)-hydroxy-auricoloyl-CoA + NADP+ (EC 1.1.1.330; RXN-16154)
   no enzyme is linked to this step in the database
20. (3R)-hydroxy-auricoloyl-CoA => (2E,11Z,17Z)-14R-hydroxy-icosa-11,17-trienoyl-CoA + H2O (EC 4.2.1.134; RXN-16155)
   no enzyme is linked to this step in the database
21. (2E,11Z,17Z)-14R-hydroxy-icosa-11,17-trienoyl-CoA + NADPH + H+ => auricoloyl-CoA + NADP+ (EC 1.3.1.93; RXN-16156)
   no enzyme is linked to this step in the database
22. auricoloyl-CoA + a glycerolipid <=> a [glycerolipid]-auricolate + coenzyme A (EC 2.3.1.23; RXN-16157)
   enzyme: lysophospholipid auricoloyltransferase [Arabidopsis thaliana], encoded by LPLAT1 (At1g12640)

Genes (8): LPLAT1, AH12, FAH12, ELOVL7, FAE1, ELOVL3, KCS3, FAD3

Identifier: PWY-6433
Pathway class: Hydroxylated Fatty Acid Biosynthesis
Expected taxonomic range: Viridiplantae
Expected taxonomic range: Viridiplantae
References: PMID 1747126, 9085577, 9680976, 2029543, 11341960, 8784737, 11743108, 16661734, 12223689, 11171267, 11800570

Summary:
Plant oils contribute to the caloric intake of humans and animal. Vegetable oils are extracted from a number of plant sources, soybean oil accounts for nearly 68% of vegetable oil production in the US. Apart from the major use as food, plant oils have several industrial uses. Laurate from coconut oil is extensively used in the manufacture of soaps and detergents. The kinds of fatty acid composition in different seed oils determine the quality and use of the oil.

Plants contain significant amounts of hydroxy fatty acids in their sphingolipids. Castor oil extracted from Ricinus communis contains almost 90% ricinoleate (D-(-)12-hydroxy-octadec-cis-9-enoic acid). The fungus Claviceps purpurea produces Ergot hydroxy fatty acids which are found as esterifed glycerol in triacylglycerols. This esterification extends the ricinoleate molecules through the ester bonds and the resulting lipids are referred to as estolids. Ricinoleate is under large scale production for its uses in a variety of compounds. Pyrolyzation of ricinoleate yields sebacate which is used to produce some types of nylon. Sebacate also finds use as high temperature greases for jet engines. The importance of hydroxylated fatty acids for commercial and nutritional purposes resulted in efforts to develop metabolic engineered pathways for these compounds [PMID 11800570].

Ricinoleate occurs throughout the plant kingdom, close relatives of some plants however, are not able to synthesize ricinoleate indicating that the ability to synthesize ricinoleate has had multiple independent origins during evolution. The most enzymes involved in the formation of hydroxylated fatty acids have been characterized from species of the Brassicaceae family which contain a high percentage of hydroxylated fatty acids in their seed oil. The hydroxylated fatty acid biosynthesis takes place at the endoplasmatic reticulum of the cells and includes the microsomal fatty acid elongation (FAE) system [PMID 11743108]. The pathway depicted here represents the conversion of the fatty acid thioesters as the principal metabolic substrates which generally applies to the FAE elongation reactions [PMID 2029543]. However, it should be mentioned that the respective fatty acids are often esterified to the sn-2 position of the membrane lipid phosphatidylcholin or other phospholipids before further metabolization, i.e. hydroxylation and desaturation can take place [PMID 1747126, 8784737]. Although acyl-CoA hydrolases exist to release fatty acids from coenzyme A, free fatty acids are considered toxic and therefore not very abundant in plants and unlikely direct reaction partners (Ed Cahoon 2013, personal communication).

The seeds of the genus Physaria (synonym Lesquerella) contain high amounts of hydroxylated fatty acids such as lesquerolate (C20:1Δ11,14OH) and the more desaturated densipolate (C18:2Δ9Δ15, 12OH) and auricolate (C20:2Δ11Δ17, 14OH) [Hayes95, Dierig04] whereas Arabidopsis [PMID 11171267] and Ricinus [PMID 16661734] accumulate mainly ricinoleate (18:1Δ9, 12OH). The main biosynthetic route in Physaria is based upon labeling studies [PMID 12223689] and proposes the first formation of ricinoleate by a oleate 12-hydroxylase [PMID 9680976] followed by a desaturase which leads to the formation of densipolate [PMID 9680976]. The further steps towards the biosynthesis of lesquerolate may occur either through the elongation of ricinoleate or the hydroxylation of (11Z)-eicos-11-enoate [PMID 8784737, 9085577]. The elongation of oleoyl-CoA to form (11Z)-eicos-11-enoyl-CoA has been demonstrated in various species [PMID 2029543, 11743108, 11341960]. The final reactions leading to auricolate are unknown and remain to be demonstrated.
